TGFB superfamily and FGF signaling pathways
Controlling Destiny through Chemistry: Small-Molecule Regulators of Cell Fate. Ari J. Firestone, et al. ACS Chem Biol. 2010 Jan 15;5(1):15-34. PMC2807212, Figure 3

TGFβ superfamily and FGF signaling pathways. Signaling proteins associated with TGFβ (a) and FGF (b) pathway regulation are shown. Components or processes that currently can be targeted by small molecules to achieve selective pathway control are labeled with green (agonist) and red (antagonist) hexagons. Direct small molecule–protein interactions are depicted when known.

Text mining of the figure suggests these Homo sapiens genes: SMAD7, FRS2, GRB2, SMAD4, SMAD6
